# Isavuconazonium sulfate (JAN/USAN)
KEGG drug D10643
Also called: Cresemba (TN)

Properties:
- Formula: C35H35F2N8O5S. HSO4
- Exact mass: 814.2015
- Mol weight: 814.84

Efficacy:
- Antifungal

Diseases:
- Invasive aspergillosis
- Invasive mucormycosis

Targets:
- sterol 14alpha-demethylase

Metabolism:
- Enzyme: CYP3A

Interactions:
- CYP inhibition: CYP3A
- Transporter inhibition: ABCB1, SLC22A2, SLC47A1
- Enzyme inhibition: UGT
- CYP induction: CYP2B6

Class:
- Metabolizing enzyme substrate
- DG01633  CYP3A/CYP3A4 substrate
- Metabolizing enzyme inhibitor
- DG02852  CYP3A/CYP3A4 inhibitor
- DG03251  UGT inhibitor
- Metabolizing enzyme inducer
- DG02891  CYP2B6 inducer
- Transporter inhibitor
- DG01622  ABCB1 inhibitor
- DG02863  SLC22A2 inhibitor
- DG02864  SLC47A1 inhibitor

Classification:
- USP drug classification > Antifungals > Isavuconazonium
- Therapeutic category of drugs in Japan > 6  Agents against pathologic organisms and parasites > 61  Antibiotics > 617  Acting mainly on mold > 6179  Others
- Drug groups > Metabolizing enzyme substrate > DG01633  CYP3A/CYP3A4 substrate > DG01840  Isavuconazonium
- Drug groups > Metabolizing enzyme inhibitor > DG02852  CYP3A/CYP3A4 inhibitor > DG01840  Isavuconazonium
- Drug groups > Metabolizing enzyme inhibitor > DG03251  UGT inhibitor > DG01840  Isavuconazonium
- Drug groups > Metabolizing enzyme inducer > DG02891  CYP2B6 inducer > DG01840  Isavuconazonium
- Drug groups > Transporter inhibitor > DG01622  ABCB1 inhibitor > DG01840  Isavuconazonium
- Drug groups > Transporter inhibitor > DG02863  SLC22A2 inhibitor > DG01840  Isavuconazonium
- Drug groups > Transporter inhibitor > DG02864  SLC47A1 inhibitor > DG01840  Isavuconazonium
- Antimicrobials > Antifungals > Ergosterol biosynthesis inhibitor > Triazole
- New drug approvals in the USA [br08319.html] > New molecular entities and new therapeutic biological products
- New drug approvals in Europe [br08329.html] > European public assessment reports (EPAR) authorised medicine
- New drug approvals in Japan [br08318.html] > Drugs with new active ingredients
- New drug approvals in the USA, Europe and Japan [br08328.html] > Approval dates by FDA, EMA and PMDA
- Drug metabolizing enzymes and transporters [br08309.html] > Drug metabolizing enzymes
- Drug metabolizing enzymes and transporters [br08309.html] > Drug transporters

Comment:
- Triazole derivative
- Active form of prodrug: Isavuconazole
- Therapeutic category: 6179
- Chemical structure group: DG01840
- Product (DG01840): D10643<JP/US>

Cross-references:
- CAS: 946075-13-4
- PubChem: 254741604
